4-Chloro-ortho-toluidine
KEGG compound C19169
Also called: 4-Chloro-o-toluidine; 2-Amino-5-chlorotoluene

## Properties
  Formula: C7H8ClN
  Exact mass: 141.0345
  Mol weight: 141.60

## Cross-references
  CAS: 95-69-2
  PubChem: 124489841
